rapanone
Homo sapiens, Comparative Toxicogenomics Database, MeSH C054611

Effects on cell and tissue processes:
- Doxorubicin inhibits the reaction [rapanone results in increased positive regulation of cell death], in Melanocytes, Cell Line, Tumor (PMID 32169436)
- rapanone inhibits the reaction [Doxorubicin results in increased positive regulation of cell death], in Melanocytes, Cell Line, Tumor (PMID 32169436)
- rapanone results in increased positive regulation of cell death, in Melanocytes, Cell Line, Tumor (PMID 32169436)
- rapanone results in increased positive regulation of cell death, in HaCaT Cells (PMID 32169436)
